Pathway figure: Epigenetic mechanisms of nanotopography-guided osteogenic differentiation of mesenchymal stem cells via high-throughput transcriptome sequencing
Paper: The epigenetic mechanisms of nanotopography-guided osteogenic differentiation of mesenchymal stem cells via high-throughput transcriptome sequencing. Longwei Lv, et al. Int J Nanomedicine. 2018;13:5605-5623. PMC6154708, F5
Automatic matches of the figure's words to Homo sapiens gene names (unchecked): MT1F, CMYA5, MT1B, MYBPC2, MAP1LC3C, DYSF, LRP2, MEFV, EGR3, TNFSF4, HRC, CTRC, NLRP3, ALAS2, CD99, PI3, FSTL3, HAL, SMAD2, SMAD3, LAT2, IGF1, DPT, AQP7, PMEPA1, MMP11, GNRH1, TRPM2, AQP1, KLK4, AQP6, CGB3, JPH2, TPSG1, PRSS16

Caption: Ingenuity pathway analysis (IPA) network analyses and epigenetic regulation of histone modification, microRNAs, and long non-coding RNAs.Notes: (A) IPA network of NPM vs TPM. (B) IPA network of NOM vs TOM. (C) Expression levels of representative histone-modifying enzymes and long non-coding RNAs quantified by qRT-PCR. (D) MicroRNA regulatory network of NPM vs TPM. (E) MicroRNA regulatory network of NOM vs TOM. (F) Expression of differentially expressed microRNAs quantified by qRT-PCR. *P<0.05.Abbreviations: HDAC, histone deacetylase; KDM4E, lysine demethylase 4E; NOM, TiO2 nanotubes with osteoinduction medium; NPM, TiO2 nanotubes with proliferation medium; TOM, titanium with osteoinduction medium; TPM, titanium with proliferation medium.
